RXRA (retinoid X receptor alpha)
Homo sapiens, PhosphoSitePlus regulatory sites

Protein type: DNA-binding; Motility/polarity/chemotaxis; Nuclear receptor
UniProt: P19793

Modified sites with a known effect (9):
- S27 phosphorylation: TSPTGRGsMAAPSLH | domain Nuc_recep-AF1 | function: activity, inhibited | process: transcription, altered | PMID 11162439
- S32 phosphorylation: RGSMAAPsLHPSLGP | domain Nuc_recep-AF1 | function: molecular association, regulation; activity, inhibited | process: transcription, inhibited | protein binding: SRC-1 (disrupted) | PMID 16184197; 20432439
- S49 phosphorylation: GSPGQLHsPISTLSS | domain Nuc_recep-AF1 | function: ubiquitination | process: carcinogenesis, induced; transcription, induced; signaling pathway regulation | note: PI3K/AKT signaling ;  PIK3CA transcription; negatively regulated beta-catenin expression by ubiquitination of ?-catenin in CRC | PMID 29137318; 30518934
- S66 phosphorylation: NGMGPPFsVISSPMG | domain Nuc_recep-AF1 | function: ubiquitination | note: negatively regulated beta-catenin expression by ubiquitination of ?-catenin in CRC | PMID 29137318
- S78 phosphorylation: PMGPHSMsVPTTPTL | domain Nuc_recep-AF1 | function: ubiquitination | process: carcinogenesis, induced; transcription, induced; signaling pathway regulation | note: PI3K/AKT signaling ;  PIK3CA transcription; negatively regulated beta-catenin expression by ubiquitination of ?-catenin in CRC | PMID 29137318; 30518934
- T82 phosphorylation: HSMSVPTtPTLGFST | domain Nuc_recep-AF1 | function: molecular association, regulation | process: carcinogenesis, induced; cell growth, induced; apoptosis, inhibited; transcription, inhibited | protein binding: SRC-1 (disrupted); RARB (disrupted); RXRA (disrupted) | PMID 17900311; 20432439
- K108 sumoylation: VSSSEDIkPPLGLNG | domain Nuc_recep-AF1 | process: transcription, inhibited | PMID 16912044; 23690070
- Y249 phosphorylation: VEPKTETyVEANMGL | function: activity, inhibited | process: transcription, inhibited; transcription, altered | PMID 10938283; 20432439
- S260 phosphorylation: NMGLNPSsPNDPVTN | domain Hormone_recep | function: molecular association, regulation; protein stabilization; intracellular localization; activity, inhibited | process: carcinogenesis, induced; cell growth, induced; apoptosis, inhibited; signaling pathway regulation; transcription, inhibited; transcription, altered | protein binding: MED1 (disrupted); VDR (disrupted); RARB (disrupted); RXRA (disrupted) | other binding: DNA (disrupted) | note: regulates JNK/RXRa/FGF21 signaling | PMID 10377179; 11826406; 12048211; 16551633; 17900311; 18003614; 20432439; 27852823; 36282921
